MNXR104667: Triacylglycerol acylhydrolase (16:0/18:1(11Z)/18:1(11Z))

Reaction: (9Z)-octadecenoate + 1,2-Diacyl-sn-glycerol (1-hexadecanoyl,2-(11Z)-octadecenoyl, 16:0/18:1(11Z)) = Triacylglycerol (16:0/18:1(11Z)/18:1(11Z)) + H2O
Not balanced or not checked.
Compounds:
- (9Z)-octadecenoate (MNXM1364393; chebi:30823), C18H33O2, charge -1, SMILES CCCCCCCC/C=C\CCCCCCCC(=O)[O-]
- 1,2-Diacyl-sn-glycerol (1-hexadecanoyl,2-(11Z)-octadecenoyl, 16:0/18:1(11Z)) (MNXM145578; biggM:12dgr16018111Z)
- Triacylglycerol (16:0/18:1(11Z)/18:1(11Z)) (MNXM728749; biggM:tag16018111Z18111Z)
- H2O (WATER; mnx:WATER), H2O, charge 0, SMILES [H]O[H]

The same reaction in each source database:
- BiGG TAGAH16018111Z18111Z (Triacylglycerol acylhydrolase (16:0/18:1(11Z)/18:1(11Z))): H+ + Octadecenoate (n-C18:1) + 1,2-Diacyl-sn-glycerol (1-hexadecanoyl,2-(11Z)-octadecenoyl, 16:0/18:1(11Z)) = H2O H2O + Triacylglycerol (16:0/18:1(11Z)/18:1(11Z))
